Intracellular signalling pathways for migration
Diabetes and vessel wall remodelling: from mechanistic insights to regenerative therapies. Gaia Spinetti, et al. Cardiovasc Res. ;78(2):265-273. PMC2821012, F4

Intracellular signalling pathways for migration. Migration can be activated by heterogeneous chemokine gradients through a redundant array of receptors. Two major classes of receptors are implicated: G protein-coupled receptors and tyrosine kinase receptors. PI3K and phospholipase C (PLC) activation of the Akt/eNOS pathway increases intracellular calcium and induce focal adhesion assembly, thus mediating cytoskeletal reorganization. BK, bradykinin; BKR1/2R, bradykinin receptor 1 or 2; FAK, focal adhesion kinase.
